Organism: Rhodopseudomonas palustris (strain HaA2)

Sub-pathway: (R)-pantoate from 3-methyl-2-oxobutanoate
Step 1 of 2: 3-methyl-2-oxobutanoate hydroxymethyltransferase, gene panB (RPB_2445), UniProt Q2IXB0, EC 2.1.2.11
  (6R)-5,10-methylene-5,6,7,8-tetrahydrofolate + 3-methyl-2-oxobutanoate + H2O = 2-dehydropantoate + (6S)-5,6,7,8-tetrahydrofolate [RHEA:11824]
  Cofactors: Mg(2+)
  Location: Cytoplasm
  Function: Catalyzes the reversible reaction in which hydroxymethyl group from 5,10-methylenetetrahydrofolate is transferred onto alpha-ketoisovalerate to form ketopantoate.
  Evidence for the pathway: by sequence model

Sub-pathway: (R)-pantothenate from (R)-pantoate and beta-alanine
Step 1 of 1: Pantothenate synthetase, gene panC (RPB_2388), UniProt Q2IXG7, EC 6.3.2.1
  (R)-pantoate + beta-alanine + ATP = (R)-pantothenate + AMP + diphosphate + H(+) [RHEA:10912]
  Location: Cytoplasm
  Function: Catalyzes the condensation of pantoate with beta-alanine in an ATP-dependent reaction via a pantoyl-adenylate intermediate.
  Evidence for the pathway: by sequence model

Pathway: (R)-pantothenate biosynthesis (cofactor biosynthesis) in Rhodopseudomonas palustris (strain HaA2).
